Non-coding RNA expression profile alteration leads to Epithelial Mesenchymal Transition
Key event relationship 3203, AOP-Wiki
Upstream event: Non-coding RNA expression profile alteration
Downstream event: Epithelial Mesenchymal Transition

Part of:
- Adverse outcome pathway of PM-induced respiratory toxicity (AOP 452)